Cyclohexanone (cpd00329) in ModelSEED biochemistry

formula C6H10O, charge 0, mass 98.0; SMILES O=C1CCCCC1; InChIKey JHIVVAPYMSGYDF-UHFFFAOYSA-N

Synonyms: Cyclohexyl ketone; Ketocyclohexane; Ketohexamethylene; Oxocyclohexane

KEGG C00414; MetaCyc CYCLOHEXANONE; ChEBI 17854

Formed in:
- (1-Hydroxycyclohexan-1-yl)acetyl-CoA <=> Acetyl-CoA + Cyclohexanone (rxn01599, EC 4.1.3.35)
- H2O + O2 + Cyclohexanamine => NH3 + H2O2 + Cyclohexanone (rxn01600, EC 1.4.3.12)
- H2O + Cyclohexanamine + NAD-P-OR-NOP <=> NH3 + H+ + Cyclohexanone + NADH-P-OR-NOP (rxn58946)
Consumed in:
- NADH + H+ + Cyclohexanone <=> NAD + Hexalin (rxn01597, EC 1.1.1.245, 1.1.1.90)
- NADPH + O2 + H+ + Cyclohexanone => H2O + NADP + 2-Oxepanone (rxn01598, EC 1.14.13.22)
- Cyclohexanone + A <=> Cyclohex-2-enone + AH2 (rxn06137, EC 1.3.99.14)
- Cyclohexanone + Acceptor <=> Cyclohex-2-enone + Donor-H2 (rxn19334, EC 1.3.99.14)
- Cyclohexanone + Sulfur-Acceptors <=> 2 H+ + Cyclohex-2-enone + Donor-H2 (rxn49431)